COS9 (SGD:S000001702)
Organism: Saccharomyces cerevisiae S288C
Type: Gene Ontology causal activity model

Annotated activities:
- COS9 has no recorded molecular function [no data found: GO_REF:0000015]
- COS9 acts in protein transport to vacuole involved in ubiquitin-dependent protein catabolic process via the multivesicular body sorting pathway [sequence similarity: PMID 25942624]
Other statements:
- COS9 (located in endosome) [sequence similarity: PMID 25942624]